Reaction: 4-hydroxybenzoyl-CoA + a reduced ferredoxin [iron-sulfur] cluster = benzoyl-CoA + an oxidized ferredoxin [iron-sulfur] cluster + H2O
Not balanced or not checked.
Compounds:
- 4-hydroxybenzoyl-CoA (MNXM1104715; chebi:57356), C28H36N7O18P3S, charge -4, SMILES CC(C)(COP(=O)([O-])OP(=O)([O-])OC[C@H]1O[C@@H](N2C=NC3=C2N=CN=C3N)[C@H](O)[C@@H]1OP(=O)([O-])[O-])[C@@H](O)C(=O)NCCC(=O)NCCSC(=O)C1=CC=C(O)C=C1
- a reduced ferredoxin [iron-sulfur] cluster (MNXM169; metacycM:Reduced-ferredoxins), Fe2S2*8, charge 1, SMILES [*][*][Fe+2]1([*][*])[S-2][Fe+3]([*][*])([*][*])[S-2]1
- benzoyl-CoA (MNXM1363941; chebi:57369), C28H36N7O17P3S, charge -4, SMILES CC(C)(COP(=O)([O-])OP(=O)([O-])OC[C@H]1O[C@@H](N2C=NC3=C2N=CN=C3N)[C@H](O)[C@@H]1OP(=O)([O-])[O-])[C@@H](O)C(=O)NCCC(=O)NCCSC(=O)C1=CC=CC=C1
- an oxidized ferredoxin [iron-sulfur] cluster (MNXM178; metacycM:Oxidized-ferredoxins), Fe2S2*8, charge 2, SMILES [*][*][Fe+3]1([*][*])[S-2][Fe+3]([*][*])([*][*])[S-2]1
- H2O (WATER; mnx:WATER), H2O, charge 0, SMILES [H]O[H]

The same reaction in each source database:
- KEGG: 4-Hydroxybenzoyl-CoA + Reduced ferredoxin <=> Benzoyl-CoA + Oxidized ferredoxin + H2O
- ModelSEED: 2 H+ + 4-Hydroxybenzoyl-CoA + Reducedferredoxin = H2O + Benzoyl-CoA + Oxidizedferredoxin

Names: benzoyl-CoA:acceptor oxidoreductase; 4-hydroxybenzoyl-CoA reductase
EC numbers: 1.1.7.1 (4-hydroxybenzoyl-CoA reductase)
Source identifiers: KEGG R05316, ModelSEED rxn39495
MetaNetX MNXR109477
